TPST1 (Homo sapiens): relations recorded in HumanCyc
The pairs below are inferred automatically from reactions and complexes. Any citations are for those, not for the pair itself.

TPST1 catalyses a step that follows the step catalysed by ACP1 [PMID 9501187]; CDC14A [PMID 9501187]; CDC14B [PMID 9501187]; CDC14C [PMID 9501187]; CDC25A [PMID 9501187]; CDC25B [PMID 9501187]; CDC25C [PMID 9501187]; CDKN3 [PMID 9501187]; DNAJC6 [PMID 9501187]; DUSP1 [PMID 9501187]; DUSP10 [PMID 9501187]; DUSP12 [PMID 9501187]; DUSP13A [PMID 9501187]; DUSP13B [PMID 9501187]; DUSP14 [PMID 9501187]; DUSP15 [PMID 9501187]; DUSP16 [PMID 9501187]; DUSP18 [PMID 9501187]; DUSP19 [PMID 9501187]; DUSP2 [PMID 9501187]; DUSP21 [PMID 9501187]; DUSP22 [PMID 9501187]; DUSP23 [PMID 9501187]; DUSP26 [PMID 9501187]; DUSP28 [PMID 9501187].
TPST1 catalyses a step that follows the step catalysed by DUSP29 [PMID 9501187]; DUSP3 [PMID 9501187]; DUSP4 [PMID 9501187]; DUSP5 [PMID 9501187]; DUSP6 [PMID 9501187]; DUSP7 [PMID 9501187]; DUSP8 [PMID 9501187]; DUSP9 [PMID 9501187]; EPM2A [PMID 9501187]; EYA1 [PMID 9501187]; EYA2 [PMID 9501187]; EYA3 [PMID 9501187]; EYA4 [PMID 9501187]; MTM1 [PMID 9501187]; MTMR3 [PMID 9501187]; MTMR4 [PMID 9501187]; PAPSS1 [PMID 9501187, 9668121]; PAPSS2 [PMID 9501187, 9668121]; PPFIA3 [PMID 9501187]; PTEN [PMID 9187108, 9256433, 9501187]; PTP4A1 [PMID 9501187]; PTP4A2 [PMID 9501187]; PTP4A3 [PMID 9501187]; PTPMT1 [PMID 9501187]; PTPN1 [PMID 9501187].
TPST1 catalyses a step that follows the step catalysed by PTPN11 [PMID 9501187]; PTPN12 [PMID 9501187]; PTPN13 [PMID 9501187]; PTPN14 [PMID 9501187]; PTPN18 [PMID 9501187]; PTPN2 [PMID 9501187]; PTPN20 [PMID 9501187]; PTPN21 [PMID 9501187]; PTPN22 [PMID 9501187]; PTPN23 [PMID 9501187]; PTPN3 [PMID 9501187]; PTPN4 [PMID 9501187]; PTPN5 [PMID 9501187]; PTPN6 [PMID 9501187]; PTPN7 [PMID 9501187]; PTPN9 [PMID 9501187]; PTPRA [PMID 9501187]; PTPRB [PMID 9501187]; PTPRC [PMID 9501187]; PTPRD [PMID 9501187]; PTPRE [PMID 9501187]; PTPRF [PMID 9501187]; PTPRG [PMID 9501187]; PTPRH [PMID 9501187]; PTPRJ [PMID 9501187].
TPST1 catalyses a step that follows the step catalysed by PTPRK [PMID 9501187]; PTPRM [PMID 9501187]; PTPRN2 [PMID 9501187]; PTPRO [PMID 9501187]; PTPRQ [PMID 9501187]; PTPRR [PMID 9501187]; PTPRS [PMID 9501187]; PTPRT [PMID 9501187]; PTPRU [PMID 9501187]; PTPRZ1 [PMID 9501187]; SSH1 [PMID 9501187]; SSH2 [PMID 9501187]; SSH3 [PMID 9501187]; TPTE [PMID 9501187]; TPTE2 [PMID 9501187].
TPST1 catalyses a step that precedes the step catalysed by BPNT1 [PMID 9501187, 10224133]; BPNT2 [PMID 1554716, 1898735, 1899619, 1908096, 3121635, 3862121 and 17 more].
TPST1 controls consumption of 3'-phosphonato-5'-adenylyl sulfate(4-) [PMID 1554716, 1898735, 1899619, 1908096, 3121635, 3862121 and 15 more].
TPST1 controls production of adenosine 3',5'-bismonophosphate(4-) [PMID 1554716, 1898735, 1899619, 1908096, 3121635, 3862121 and 15 more].